bisphenol F
Oryzias melastigma, Comparative Toxicogenomics Database, MeSH C000611646

Bisphenol F results in increased expression of mRNA:
- AMH, CYP17A1, CYP19B, DNMT1, DNMT3AB, ESR1, FSHR, HSD17B14, HSD3B1, LHCGR, MBD2, MECP2, STAR (PMID 38643640)

Bisphenol F results in decreased expression of mRNA:
- ESR2 (PMID 38643640)

Effects on cell and tissue processes:
- bisphenol F results in increased ovarian follicle atresia, in Ovary, Ovarian Follicle (PMID 38643640)
- bisphenol F results in increased positive regulation of female gonad development, in Ovary (PMID 38643640)
- bisphenol F results in decreased swimming, in Body Regions (PMID 35690219)
